Reaction: NADH (MNXM10) + (2Z,4E)-2-aminomuconate (MNXM1370999) + H(+) (MNXM1) + H2O (WATER) = 2-oxoadipate (MNXM263) + NH4(+) (MNXM729302) + NAD(+) (MNXM8)
Mass and charge balanced.
Compounds:
- NADH (MNXM10; chebi:57945), C21H27N7O14P2, charge -2, SMILES NC(=O)C1=CN([C@@H]2O[C@H](COP(=O)([O-])OP(=O)([O-])OC[C@H]3O[C@@H](N4C=NC5=C4N=CN=C5N)[C@H](O)[C@@H]3O)[C@@H](O)[C@H]2O)C=CC1
- (2Z,4E)-2-aminomuconate (MNXM1370999; chebi:77859), C6H6NO4, charge -1, SMILES [NH3+]/C(=C\C=C\C(=O)[O-])C(=O)[O-]
- H(+) (MNXM1; mnx:PROTON), H, charge 1, SMILES [H+]
- H2O (WATER; mnx:WATER), H2O, charge 0, SMILES [H]O[H]
- 2-oxoadipate (MNXM263; chebi:57499), C6H6O5, charge -2, SMILES O=C([O-])CCCC(=O)C(=O)[O-]
- NH4(+) (MNXM729302; chebi:28938), H4N, charge 1, SMILES [H][N+]([H])([H])[H]
- NAD(+) (MNXM8; chebi:57540), C21H26N7O14P2, charge -1, SMILES NC(=O)C1=CC=C[N+]([C@@H]2O[C@H](COP(=O)([O-])OP(=O)([O-])OC[C@H]3O[C@@H](N4C=NC5=C4N=CN=C5N)[C@H](O)[C@@H]3O)[C@@H](O)[C@H]2O)=C1

The same reaction in each source database:
- ModelSEED: NAD + NH3 + 2-Oxoadipate = H2O + NADH + H+ + o-Aminomuconate
- VMH: Nicotinamide adenine dinucleotide + Ammonium + 2-oxoadipate(2-) => h + Water + Nicotinamide adenine dinucleotide - reduced + 2-aminomuconate(2-)

Names: R01937
EC numbers: 1.5.1.-
Source identifiers: ModelSEED rxn01421, VMH r0396
MetaNetX MNXR147468
